# Dynein-2 complex, light-chain variant 2
Organism: Homo sapiens
Complex Portal accession: CPX-26360
Also called: Cytoplasmic dynein-2 complex; Cytoskeletal motor complex

Multi-protein molecular motor. Dynein-2 is one of three major classes of dynein, which share a conserved motor domain that couples ATP hydrolysis with conformational changes to power movement of cargoes along microtubules within cilia. Dynein-2 is vital for the assembly and powering of retrograde intra-flagellar transport of cargoes from the tip of cilia and flagella to the base for recycling or degradation . Acts as a negative regulator of the Toll-like receptor and IL1R1 (P14778) signalling pathways. Inhibits the MAP3K7 (O43318) induced NF-kappa-B activation pathway. Mutations in dynein's intermediate chains (ICs), light IC and the heavy chain (HC) DYNC2H1 are associated microcephaly, as well as a subset of skeletal-ciliopathies encompassing a wide spectrum of human diseases including primary ciliary dyskinesia and short-rib thoracic dysplasia.

Properties: Roughly over 1MDa, Dynein-2 can be composed of up to 16 copies of at least eight different proteins in humans. Dynein-2 is typically composed of: i) three types of light chains (LC) commonly shared between dyneins, and ii) five components specific to dynein-2, which includes the force-generating motor-domain-containing-HC, DYNC2H1 with a ring of six ATPases associated with diverse cellular activities (AAA+) modules. The other components arise from a pool of one LC-intermediate DYNC2LI1, four LCs DYNLRB1, DYNLL1, DYNLT1, DYNLT2B and two different ICs, DYNC2I1 and DYNC2I2. The Light ICs serve as a major binding interface for cargo-adaptor proteins, the ICs interact with dynactin (CPX-26352) while the LCs are reported to bind to distinct cargo protein subsets to create diversity in cargo-dynein interactions. DYNC2H1 recruits the two intermediate chains (DYNC2I1 and DYNC2I2), which form a dimer via their beta-propeller domains. This results in an asymmetric orientation with one straight and one twisted tail DYN2H1 cytoplasmic tail. 1-3 DYNLL2 dimers bridge the DYNC2I1-DYNC2I2 heterodimer.DYNC2H1’s C-terminal region forms the motor domain, converting the energy from ATP hydrolysis into movement, while the N-terminal forms the tail that binds the other subunits and holds the two heavy chains in a homodimer. DYNC2LI1 binds directly to the tail of each of the two DYNC2H1 and is important for stabilising its structure. The intermediate chain DYNC2I2 is thought to preferentially interact with DYNLL1/2 and DYNLRB1/2, whilst DYNC2I1 preferentially interacts with the DYNLT1/3-DYNLT2B.

Gene Ontology: ATP hydrolysis activity (GO:0016887); dynein complex (GO:0030286); microtubule motor activity (GO:0003777); intraciliary retrograde transport (GO:0035721); cilium (GO:0005929)

Components:
DYNLT1 (Dynein light chain Tctex-type 1, UniProt P63172), 1 copy
DYNC2H1 (Cytoplasmic dynein 2 heavy chain 1, UniProt Q8NCM8), 2 copies
DYNC2LI1 (Cytoplasmic dynein 2 light intermediate chain 1, UniProt Q8TCX1), 2 copies
DYNC2I1 (Cytoplasmic dynein 2 intermediate chain 1, UniProt Q8WVS4), 1 copy
DYNLT2B (Dynein light chain Tctex-type protein 2B, UniProt Q8WW35), 1 copy
DYNC2I2 (Cytoplasmic dynein 2 intermediate chain 2, UniProt Q96EX3), 1 copy
DYNLL2 (Dynein light chain 2, cytoplasmic, UniProt Q96FJ2), 6 copies
DYNLRB1 (Dynein light chain roadblock-type 1, UniProt Q9NP97), 2 copies

Reactome: R-HSA-5624940, R-HSA-5625411
PDB structures: 8RGI, 2XQQ, 6RLB, 6RLA
EMDB maps: EMD-4918, EMD-4917
hu.MAP: huMAP3_04225.1, huMAP3_00297.1
Evidence: biological system reconstruction evidence based on inference from background scientific knowledge used in manual assertion (ECO:0005547)
References: PMID 31451806, PMID 25470043, PMID 30065109, PMID 19521662, PMID 38454149, PMID 35006274, PMID 32229580